Curated chemical-gene interactions, Comparative Toxicogenomics Database
Organism: Homo sapiens

The compound results in decreased expression of protein:
- SELP, TF, VWF (PMID 12934402)
- EDN1 (PMID 12536650)

The compound results in increased expression of protein:
- CALCA (PMID 12536650)

The compound results in increased expression of mRNA:
- TNFRSF11B (PMID 16114553)

The compound results in decreased expression of mRNA:
- TNFSF11 (PMID 16114553)

Compound: nylestriol (MeSH C010722)
